AMP biosynthesis via salvage pathway in Bradyrhizobium sp. (strain BTAi1 / ATCC BAA-1182)

Class: Purine metabolism

Sub-pathway: AMP from adenine
Step 1 of 1: Adenine phosphoribosyltransferase, gene apt (BBta_2310), UniProt A5EE90, EC 2.4.2.7
  AMP + diphosphate = 5-phospho-alpha-D-ribose 1-diphosphate + adenine [RHEA:16609]
  Location: Cytoplasm
  Function: Catalyzes a salvage reaction resulting in the formation of AMP, that is energically less costly than de novo synthesis.
  Evidence for the pathway: by sequence model
